Pathway figure: Novel method to identify gene interaction patterns
Paper: A novel method to identify gene interaction patterns. Xinguo Lu, et al. BMC Genomics. 2021;22(Suppl 1):436. PMC8194229, F3
Candidate Homo sapiens genes, from OCR of the figure and alias matching: KIF1A, COPA, KIF3C, KIFAP3, SCN7A, ARF3, GBF1, BICD2, KIF12, SPTBN2, COPB1, ANK1, STX18, SPTA1, DCTN4, TRA, NAPA, DCT, NAPG, KIF3B, KIF3A, COG2, KIF1B, GORASP1, COPE, VPS52, CPA4, TMF1, VAMP4, RAB6B, SEC24C, VPS54, RAB34, SEC16A, SEC22A, TFG

Caption: Dependent-Community for TCGA Breast Cancer Dataset. a The network of comunity 121,126 and 172. The green circle is DC126,the deongaree circle is DC 121 and the light blue circle is DC 172. The yellow circle is the overlap genes. b The analysis of the pathway in three communities.The large nodes represent pathways, small nodes represent genes, and edges represent gene express in pathway
